Dietary Sucrose (part 2 of 3)
Rattus norvegicus, Comparative Toxicogenomics Database, MeSH D019422

- [Copper co-treated with Dietary Sucrose] results in increased expression of GABRR3 mRNA (PMID 26033743)
- [Copper co-treated with Dietary Sucrose] results in increased expression of GAL mRNA (PMID 26033743)
- [Copper co-treated with Dietary Sucrose] results in increased expression of GALNT3 mRNA (PMID 26033743)
- [Copper co-treated with Dietary Sucrose] results in increased expression of GAPDHS mRNA (PMID 26033743)
- [Copper co-treated with Dietary Sucrose] results in increased expression of GLI1 mRNA (PMID 26033743)
- [Copper co-treated with Dietary Sucrose] results in increased expression of GLYCAM1 mRNA (PMID 26033743)
- [Copper co-treated with Dietary Sucrose] results in decreased expression of GNA14 mRNA (PMID 26033743)
- [Copper co-treated with Dietary Sucrose] results in increased expression of GNAO1 mRNA (PMID 26033743)
- [Copper co-treated with Dietary Sucrose] results in increased expression of GP1BA mRNA (PMID 26033743)
- [Copper co-treated with Dietary Sucrose] results in increased expression of GPR152 mRNA (PMID 26033743)
- [Copper co-treated with Dietary Sucrose] results in increased expression of GPR161 mRNA (PMID 26033743)
- [Copper co-treated with Dietary Sucrose] results in increased expression of GPR162 mRNA (PMID 26033743)
- [Copper co-treated with Dietary Sucrose] results in increased expression of GPR26 mRNA (PMID 26033743)
- [Copper co-treated with Dietary Sucrose] results in increased expression of GPR27 mRNA (PMID 26033743)
- [Dietary Sucrose co-treated with lard] results in increased activity of GPX1 protein (PMID 32581811)
- nuciferine inhibits the reaction [[Dietary Sucrose co-treated with lard] results in increased activity of GPX1 protein] (PMID 32581811)
- [Copper co-treated with Dietary Sucrose] results in increased expression of GRID2 mRNA (PMID 26033743)
- [Copper co-treated with Dietary Sucrose] results in increased expression of GRIN1 mRNA (PMID 26033743)
- [Copper co-treated with Dietary Sucrose] results in increased expression of GRM6 mRNA (PMID 26033743)
- [Copper co-treated with Dietary Sucrose] results in increased expression of GYS1 mRNA (PMID 26033743)
- [Copper co-treated with Dietary Sucrose] results in increased expression of GZMB mRNA (PMID 26033743)
- [Copper co-treated with Dietary Sucrose] results in increased expression of HELQ mRNA (PMID 26033743)
- [Copper co-treated with Dietary Sucrose] results in increased expression of HIVEP1 mRNA (PMID 26033743)
- [Copper co-treated with Dietary Sucrose] results in increased expression of HTR6 mRNA (PMID 26033743)
- [Copper co-treated with Dietary Sucrose] results in increased expression of HTRA4 mRNA (PMID 26033743)
- [Copper co-treated with Dietary Sucrose] results in increased expression of IFNB1 mRNA (PMID 26033743)
- [Dietary Sucrose co-treated with lard] results in increased expression of IL1B mRNA (PMID 32581811)
- [Dietary Sucrose co-treated with lard] results in increased secretion of IL1B protein (PMID 32581811)
- nuciferine inhibits the reaction [[Dietary Sucrose co-treated with lard] results in increased expression of IL1B mRNA] (PMID 32581811)
- nuciferine inhibits the reaction [[Dietary Sucrose co-treated with lard] results in increased secretion of IL1B protein] (PMID 32581811)
- [Copper co-treated with Dietary Sucrose] results in increased expression of IL2RA mRNA (PMID 26033743)
- [Dietary Sucrose co-treated with lard] results in increased expression of IL6 mRNA (PMID 32581811)
- [Dietary Sucrose co-treated with lard] results in increased secretion of IL6 protein (PMID 32581811)
- nuciferine inhibits the reaction [[Dietary Sucrose co-treated with lard] results in increased expression of IL6 mRNA] (PMID 32581811)
- nuciferine inhibits the reaction [[Dietary Sucrose co-treated with lard] results in increased secretion of IL6 protein] (PMID 32581811)
- Acarbose inhibits the reaction [[Dietary Sucrose co-treated with Sodium Chloride, Dietary] results in increased expression of INS1 protein] (PMID 9313782)
- Copper inhibits the reaction [[Dietary Sucrose co-treated with Copper deficiency] results in decreased secretion of INS1 protein] (PMID 24425765)
- [Dietary Fats co-treated with Dietary Sucrose] results in increased expression of INS1 protein (PMID 22648174)
- [Dietary Sucrose co-treated with Copper deficiency] results in decreased secretion of INS1 protein (PMID 24425765)
- [Dietary Sucrose co-treated with Sodium Chloride, Dietary] results in increased expression of INS1 protein (PMID 9313782)
- [Copper co-treated with Dietary Sucrose] results in increased expression of IRX6 mRNA (PMID 26033743)
- [Copper co-treated with Dietary Sucrose] results in increased expression of ISL2 mRNA (PMID 26033743)
- [Copper co-treated with Dietary Sucrose] results in increased expression of KCNC2 mRNA (PMID 26033743)
- [Copper co-treated with Dietary Sucrose] results in increased expression of KCNC3 mRNA (PMID 26033743)
- [Copper co-treated with Dietary Sucrose] results in increased expression of KCNG1 mRNA (PMID 26033743)
- [Copper co-treated with Dietary Sucrose] results in increased expression of KCNK2 mRNA (PMID 26033743)
- [Copper co-treated with Dietary Sucrose] results in increased expression of KCNK4 mRNA (PMID 26033743)
- [Copper co-treated with Dietary Sucrose] results in increased expression of KCNMA1 mRNA (PMID 26033743)
- [Copper co-treated with Dietary Sucrose] results in increased expression of KCNS2 mRNA (PMID 26033743)
- [Copper co-treated with Dietary Sucrose] results in increased expression of KCTD19 mRNA (PMID 26033743)
- [Copper co-treated with Dietary Sucrose] results in increased expression of KEL mRNA (PMID 26033743)
- [Dietary Fats co-treated with Dietary Sucrose] results in increased expression of KLF10 mRNA (PMID 29056104)
- [Copper co-treated with Dietary Sucrose] results in increased expression of KRT75 mRNA (PMID 26033743)
- [Copper co-treated with Dietary Sucrose] results in increased expression of KRTAP14L mRNA (PMID 26033743)
- [Copper co-treated with Dietary Sucrose] results in increased expression of KRTAP15-1 mRNA (PMID 26033743)
- [Copper co-treated with Dietary Sucrose] results in increased expression of LAMA1 mRNA (PMID 26033743)
- [Dietary Sucrose co-treated with lard] results in decreased expression of LCAT mRNA (PMID 32581811)
- nuciferine inhibits the reaction [[Dietary Sucrose co-treated with lard] results in decreased expression of LCAT mRNA] (PMID 32581811)
- [Copper co-treated with Dietary Sucrose] results in increased expression of LCN5 mRNA (PMID 26033743)
- apple polyphenol extract inhibits the reaction [[Dietary Sucrose co-treated with Dietary Fats] results in increased expression of LEP mRNA] (PMID 23529981)
- apple polyphenol extract inhibits the reaction [[Dietary Sucrose co-treated with Dietary Fats] results in increased methylation of LEP promoter] (PMID 23529981)
- [Dietary Fats co-treated with Dietary Sucrose] results in increased expression of LEP mRNA (PMID 22738222)
- [Dietary Sucrose co-treated with Dietary Fats] results in increased expression of LEP mRNA (PMID 23529981)
- [Dietary Sucrose co-treated with Dietary Fats] results in increased methylation of LEP promoter (PMID 23529981)
- [Copper co-treated with Dietary Sucrose] results in increased expression of LIN28A mRNA (PMID 26033743)
- [Copper co-treated with Dietary Sucrose] results in increased expression of LMLN mRNA (PMID 26033743)
- [Copper co-treated with Dietary Sucrose] results in increased expression of LRFN2 mRNA (PMID 26033743)
- [Copper co-treated with Dietary Sucrose] results in increased expression of LRRC25 mRNA (PMID 26033743)
- [Copper co-treated with Dietary Sucrose] results in increased expression of LRRC63 mRNA (PMID 26033743)
- [Copper co-treated with Dietary Sucrose] results in increased expression of LRRC9 mRNA (PMID 26033743)
- [Copper co-treated with Dietary Sucrose] results in increased expression of MEP1A mRNA (PMID 26033743)
- [Copper co-treated with Dietary Sucrose] results in decreased expression of METTL8 mRNA (PMID 26033743)
- [Dietary Fats co-treated with Dietary Sucrose] results in decreased expression of MGLL mRNA (PMID 22648174)
- [Copper co-treated with Dietary Sucrose] results in decreased expression of MMD2 mRNA (PMID 26033743)
- [Copper co-treated with Dietary Sucrose] results in increased expression of MPIG6B mRNA (PMID 26033743)
- [Copper co-treated with Dietary Sucrose] results in decreased expression of MRC2 mRNA (PMID 26033743)
- [Copper co-treated with Dietary Sucrose] results in decreased expression of MT2A mRNA (PMID 26033743)
- [Copper co-treated with Dietary Sucrose] results in increased expression of MTHFD2 mRNA (PMID 26033743)
- [Copper co-treated with Dietary Sucrose] results in increased expression of MYH3 mRNA (PMID 26033743)
- [Copper co-treated with Dietary Sucrose] results in increased expression of MYL7 mRNA (PMID 26033743)
- [Copper co-treated with Dietary Sucrose] results in increased expression of MYT1 mRNA (PMID 26033743)
- [Copper co-treated with Dietary Sucrose] results in increased expression of NALF1 mRNA (PMID 26033743)
- [Dietary Fats co-treated with Dietary Sucrose] results in increased expression of NCF1 mRNA (PMID 22284404)
- [Dietary Fats co-treated with Dietary Sucrose] results in increased expression of NCF1 protein (PMID 22284404)
- Resveratrol inhibits the reaction [[Dietary Fats co-treated with Dietary Sucrose] results in increased expression of NCF1 mRNA] (PMID 22284404)
- Resveratrol inhibits the reaction [[Dietary Fats co-treated with Dietary Sucrose] results in increased expression of NCF1 protein] (PMID 22284404)
- [Copper co-treated with Dietary Sucrose] results in increased expression of NEB mRNA (PMID 26033743)
- [Copper co-treated with Dietary Sucrose] results in increased expression of NEMP2 mRNA (PMID 26033743)
- [Copper co-treated with Dietary Sucrose] results in increased expression of NEURL1B mRNA (PMID 26033743)
- Copper inhibits the reaction [[Dietary Sucrose co-treated with Copper deficiency] results in increased expression of NOS2 mRNA] (PMID 24425765)
- [Dietary Sucrose co-treated with Copper deficiency] results in increased expression of NOS2 mRNA (PMID 24425765)
- Dietary Sucrose promotes the reaction [Sodium, Dietary results in increased expression of NPPA mRNA] (PMID 18551017)
- [Dietary Fats co-treated with Dietary Sucrose] results in increased expression of NPY mRNA (PMID 29056104)
- [Dietary Fats co-treated with Dietary Sucrose] affects the localization of NR1I3 protein (PMID 17967931)
- [Dietary Fats co-treated with Dietary Sucrose] results in increased expression of NR1I3 mRNA (PMID 17967931)
- [Copper co-treated with Dietary Sucrose] results in increased expression of NRG2 mRNA (PMID 26033743)
- [Copper co-treated with Dietary Sucrose] results in increased expression of OLR1 mRNA (PMID 26033743)
- [Copper co-treated with Dietary Sucrose] results in increased expression of OR10AG57 mRNA (PMID 26033743)
- [Copper co-treated with Dietary Sucrose] results in increased expression of OR10AK7E mRNA (PMID 26033743)
- [Copper co-treated with Dietary Sucrose] results in increased expression of OR10D1 mRNA (PMID 26033743)
- [Copper co-treated with Dietary Sucrose] results in increased expression of OR10G3C mRNA (PMID 26033743)
- [Copper co-treated with Dietary Sucrose] results in increased expression of OR11H4C mRNA (PMID 26033743)
- [Copper co-treated with Dietary Sucrose] results in increased expression of OR13A27C mRNA (PMID 26033743)
- [Copper co-treated with Dietary Sucrose] results in increased expression of OR14J5B mRNA (PMID 26033743)
- [Copper co-treated with Dietary Sucrose] results in increased expression of OR1A1 mRNA (PMID 26033743)
- [Copper co-treated with Dietary Sucrose] results in increased expression of OR1N1B mRNA (PMID 26033743)
- [Copper co-treated with Dietary Sucrose] results in increased expression of OR1P1 mRNA (PMID 26033743)
- [Copper co-treated with Dietary Sucrose] results in increased expression of OR1P1E mRNA (PMID 26033743)
- [Copper co-treated with Dietary Sucrose] results in increased expression of OR2AG2B mRNA (PMID 26033743)
- [Copper co-treated with Dietary Sucrose] results in increased expression of OR2AK4C mRNA (PMID 26033743)
- [Copper co-treated with Dietary Sucrose] results in increased expression of OR2AK6E mRNA (PMID 26033743)
- [Copper co-treated with Dietary Sucrose] results in increased expression of OR2D2B mRNA (PMID 26033743)
- [Copper co-treated with Dietary Sucrose] results in increased expression of OR2T29 mRNA (PMID 26033743)
- [Copper co-treated with Dietary Sucrose] results in increased expression of OR2Y12 mRNA (PMID 26033743)
- [Copper co-treated with Dietary Sucrose] results in increased expression of OR2Z2 mRNA (PMID 26033743)
- [Copper co-treated with Dietary Sucrose] results in increased expression of OR3A1 mRNA (PMID 26033743)
- [Copper co-treated with Dietary Sucrose] results in increased expression of OR4A69 mRNA (PMID 26033743)
- [Copper co-treated with Dietary Sucrose] results in increased expression of OR4A71 mRNA (PMID 26033743)
- [Copper co-treated with Dietary Sucrose] results in increased expression of OR4B1 mRNA (PMID 26033743)
- [Copper co-treated with Dietary Sucrose] results in increased expression of OR4C112B mRNA (PMID 26033743)
- [Copper co-treated with Dietary Sucrose] results in increased expression of OR4F14D mRNA (PMID 26033743)
- [Copper co-treated with Dietary Sucrose] results in increased expression of OR4F14E mRNA (PMID 26033743)
- [Copper co-treated with Dietary Sucrose] results in increased expression of OR51AB3 mRNA (PMID 26033743)
- [Copper co-treated with Dietary Sucrose] results in increased expression of OR51F1G mRNA (PMID 26033743)
- [Copper co-treated with Dietary Sucrose] results in increased expression of OR51F23C mRNA (PMID 26033743)
- [Copper co-treated with Dietary Sucrose] results in increased expression of OR51V8 mRNA (PMID 26033743)
- [Copper co-treated with Dietary Sucrose] results in increased expression of OR52A5 mRNA (PMID 26033743)
- [Copper co-treated with Dietary Sucrose] results in increased expression of OR52H2 mRNA (PMID 26033743)
- [Copper co-treated with Dietary Sucrose] results in increased expression of OR52N4E mRNA (PMID 26033743)
- [Copper co-treated with Dietary Sucrose] results in increased expression of OR52R1 mRNA (PMID 26033743)
- [Copper co-treated with Dietary Sucrose] results in increased expression of OR56B6 mRNA (PMID 26033743)
- [Copper co-treated with Dietary Sucrose] results in increased expression of OR5AC16 mRNA (PMID 26033743)
- [Copper co-treated with Dietary Sucrose] results in increased expression of OR5AC23 mRNA (PMID 26033743)
- [Copper co-treated with Dietary Sucrose] results in increased expression of OR5G27B mRNA (PMID 26033743)
- [Copper co-treated with Dietary Sucrose] results in increased expression of OR5T5 mRNA (PMID 26033743)
- [Copper co-treated with Dietary Sucrose] results in increased expression of OR6C35D mRNA (PMID 26033743)
- [Copper co-treated with Dietary Sucrose] results in increased expression of OR6C69E mRNA (PMID 26033743)
- [Copper co-treated with Dietary Sucrose] results in increased expression of OR6C88 mRNA (PMID 26033743)
- [Copper co-treated with Dietary Sucrose] results in increased expression of OR7A36 mRNA (PMID 26033743)
- [Copper co-treated with Dietary Sucrose] results in increased expression of OR7A38 mRNA (PMID 26033743)
- [Copper co-treated with Dietary Sucrose] results in increased expression of OR7E171D mRNA (PMID 26033743)
- [Copper co-treated with Dietary Sucrose] results in increased expression of OR7G25 mRNA (PMID 26033743)
- [Copper co-treated with Dietary Sucrose] results in increased expression of OR8B57 mRNA (PMID 26033743)
- [Copper co-treated with Dietary Sucrose] results in increased expression of OR8J3 mRNA (PMID 26033743)
- [Copper co-treated with Dietary Sucrose] results in increased expression of OR8K23 mRNA (PMID 26033743)
- [Copper co-treated with Dietary Sucrose] results in increased expression of OTX2 mRNA (PMID 26033743)
- [Copper co-treated with Dietary Sucrose] results in increased expression of PEBP4 mRNA (PMID 26033743)
- [Dietary Sucrose co-treated with lard] results in decreased expression of PEMT mRNA (PMID 32581811)
- nuciferine inhibits the reaction [[Dietary Sucrose co-treated with lard] results in decreased expression of PEMT mRNA] (PMID 32581811)
- [Copper co-treated with Dietary Sucrose] results in increased expression of PFKFB3 mRNA (PMID 26033743)
- [Copper co-treated with Dietary Sucrose] results in increased expression of PGR15L mRNA (PMID 26033743)
- [Dietary Fats co-treated with Dietary Sucrose] results in decreased expression of PIK3CB mRNA (PMID 29056104)
- [Copper co-treated with Dietary Sucrose] results in increased expression of PIRT mRNA (PMID 26033743)
- [Dietary Sucrose co-treated with lard] results in increased expression of PLA2G2A mRNA (PMID 32581811)
- nuciferine inhibits the reaction [[Dietary Sucrose co-treated with lard] results in increased expression of PLA2G2A mRNA] (PMID 32581811)
- [Copper co-treated with Dietary Sucrose] results in increased expression of PLEKHD1 mRNA (PMID 26033743)
- apple polyphenol extract inhibits the reaction [[Dietary Sucrose co-treated with Dietary Fats] results in increased expression of PLIN1 mRNA] (PMID 23529981)
- [Dietary Sucrose co-treated with Dietary Fats] results in increased expression of PLIN1 mRNA (PMID 23529981)
- [Copper co-treated with Dietary Sucrose] results in increased expression of PLK4 mRNA (PMID 26033743)
- [Copper co-treated with Dietary Sucrose] results in increased expression of PLP1 mRNA (PMID 26033743)
- [Copper co-treated with Dietary Sucrose] results in increased expression of PMFBP1 mRNA (PMID 26033743)
- [Copper co-treated with Dietary Sucrose] results in decreased expression of POU3F3 mRNA (PMID 26033743)
- [Dietary Fats co-treated with Dietary Sucrose] affects the localization of PPARA protein (PMID 17967931)
- [Dietary Fats co-treated with Dietary Sucrose] results in increased expression of PPARA mRNA (PMID 17967931)
- [Dietary Fats co-treated with Dietary Sucrose] results in decreased expression of PPARGC1A mRNA (PMID 20673376)
- [Dietary Sucrose co-treated with Dietary Fats co-treated with apple polyphenol extract] results in increased expression of PPARGC1A mRNA (PMID 23529981)
- [Dietary Sucrose co-treated with Dietary Fats co-treated with apple polyphenol extract] results in increased methylation of PPARGC1A promoter (PMID 23529981)
- Plant Extracts inhibits the reaction [[Dietary Fats co-treated with Dietary Sucrose] results in decreased expression of PPARGC1A mRNA] (PMID 20673376)
- Polyphenols inhibits the reaction [[Dietary Fats co-treated with Dietary Sucrose] results in decreased expression of PPARGC1A mRNA] (PMID 20673376)
- [Copper co-treated with Dietary Sucrose] results in increased expression of PPP1R1C mRNA (PMID 26033743)
- [Copper co-treated with Dietary Sucrose] results in increased expression of PRL3D2 mRNA (PMID 26033743)
- [Copper co-treated with Dietary Sucrose] results in decreased expression of PRR15 mRNA (PMID 26033743)
- [Copper co-treated with Dietary Sucrose] results in increased expression of PRRT4 mRNA (PMID 26033743)
- [Copper co-treated with Dietary Sucrose] results in increased expression of PSAPL1 mRNA (PMID 26033743)
- [Copper co-treated with Dietary Sucrose] results in increased expression of PTCHD1 mRNA (PMID 26033743)
- [Dietary Sucrose co-treated with lard] results in increased expression of PTDSS1 mRNA (PMID 32581811)
- [Dietary Sucrose co-treated with lard] results in increased expression of PTDSS2 mRNA (PMID 32581811)
- nuciferine inhibits the reaction [[Dietary Sucrose co-treated with lard] results in increased expression of PTDSS2 mRNA] (PMID 32581811)
- [Copper co-treated with Dietary Sucrose] results in increased expression of PTGES mRNA (PMID 26033743)
- [Dietary Sucrose co-treated with Dietary Fats] results in increased expression of PTGS2 protein (PMID 30629985)
- [Copper co-treated with Dietary Sucrose] results in increased expression of PYCR1 mRNA (PMID 26033743)
- [Dietary Fats co-treated with Dietary Sucrose] results in decreased expression of RAF1 mRNA (PMID 29056104)
- [Dietary Fats co-treated with Dietary Sucrose] results in decreased phosphorylation of RAF1 protein (PMID 29056104)
- [Copper co-treated with Dietary Sucrose] results in increased expression of RCOR2 mRNA (PMID 26033743)
- [Dietary Fats co-treated with Dietary Sucrose] results in decreased expression of RETN mRNA (PMID 29056104)
- [Copper co-treated with Dietary Sucrose] results in increased expression of RHD mRNA (PMID 26033743)
- [Copper co-treated with Dietary Sucrose] results in increased expression of RPH3A mRNA (PMID 26033743)
- [Copper co-treated with Dietary Sucrose] results in decreased expression of RT1-CE10 mRNA (PMID 26033743)
- [Copper co-treated with Dietary Sucrose] results in increased expression of RT1-M5 mRNA (PMID 26033743)
- [Copper co-treated with Dietary Sucrose] results in increased expression of RUNX2 mRNA (PMID 26033743)
- [Dietary Sucrose co-treated with Dietary Fats] results in decreased expression of SCD1 mRNA (PMID 23529981)
- [Copper co-treated with Dietary Sucrose] results in increased expression of SCRT1 mRNA (PMID 26033743)
- [Copper co-treated with Dietary Sucrose] results in increased expression of SELE mRNA (PMID 26033743)
- [Copper co-treated with Dietary Sucrose] results in increased expression of SFTPB mRNA (PMID 26033743)
- [Copper co-treated with Dietary Sucrose] results in increased expression of SHC4 mRNA (PMID 26033743)
- [Copper co-treated with Dietary Sucrose] results in increased expression of SHISA2 mRNA (PMID 26033743)
- [Dietary Fats co-treated with Dietary Sucrose] results in decreased expression of SIRT1 mRNA (PMID 22284404)
